N-sulfo-D-glucosamine (cpd27618) in ModelSEED biochemistry

formula C6H12NO8S, charge -1, mass 259.0; SMILES O=S(=O)([O-])N[C@H]1C(O)O[C@H](CO)[C@@H](O)[C@@H]1O; InChIKey PRDZVHCOEWJPOB-IVMDWMLBSA-M

Synonyms: D-N-sulfoglucosamine; GlcN2S

MetaCyc N-sulfo-D-glucosamine

Formed in:
- H2O + N6-O-disulfo-D-glucosamine => Sulfate + H+ + N-sulfo-D-glucosamine (rxn19571, EC 3.1.6.11)
- H2O + 4-deoxy-beta-L-erythro-hex-4-enopyranuronosyl-(1,4)-D-N-sulfoglucosamine <=> 5-Dehydro-4-deoxy-D-glucuronate + N-sulfo-D-glucosamine (rxn48337)
Consumed in:
- H2O + N-sulfo-D-glucosamine => Sulfate + GLUM (rxn20237, EC 3.10.1.1)